Organism: Yersinia pseudotuberculosis serotype I (strain IP32953)

Member: Elongation factor P, gene efp (YPTB0408), UniProt Q66FD2
  Location: Cytoplasm
  Function: Involved in peptide bond synthesis. Alleviates ribosome stalling that occurs when 3 or more consecutive Pro residues or the sequence PPG is present in a protein, possibly by augmenting the peptidyl transferase activity of the ribosome. Modification of Lys-34 is required for alleviation.
  Evidence for the pathway: by sequence model
Member: Elongation factor protein EfpL, gene efpL (YPTB1316), UniProt Q66CT6
  Location: Cytoplasm
  Function: Involved in peptide bond synthesis. Alleviates ribosome stalling at di-proline-containing sequences; in rare cases stalled nascent peptides lacking di-Pro can also be rescued.
  Evidence for the pathway: by sequence model

Pathway: polypeptide chain elongation (protein biosynthesis) in Yersinia pseudotuberculosis serotype I (strain IP32953).
